HLA-DQA1 (major histocompatibility complex, class II, DQ alpha 1)
Signalling relations curated in SPIKE. Organism: Homo sapiens.

- Interacts with: HCRT (Y2H) [PMID 17145710]; APLP1 (IP) [PMID 16169070]; SH3GL2 (IP) [PMID 16169070, 16713569]; UNC119 (IP) [PMID 16169070]; RIF1 (Y2H) [PMID 17145710]; LRIF1 (Y2H) [PMID 16169070]; HLA-DQB1 (Y2H) [PMID 11376336, 17145710]; TLE1 (IP) [PMID 16169070]; CD74 (IP) [PMID 16242130]